Compound: Micrococcin
KEGG compound C12051
Also called: Micrococcin P1; BRN1070340

[Properties]
* Formula: C48H49N13O9S6
* Exact mass: 1143.21
* Mol weight: 1144.3744

[Cross-references]
* CAS: 67401-56-3
* PubChem: 14206
* ChEBI: 29631
* NIKKAJI: J66.302F
